biosintesis pirimidina C in Piscirickettsia salmonis
Subsystem of Fuentealb2016 - Genome-scale metabolic reconstruction (iPF215) of Piscirickettsia salmonis LF-89 (BioModels MODEL1610250000), a genome-scale metabolic model of Piscirickettsia salmonis. It holds 8 reactions and 5 genes.

reaction | equation | compartment | EC | gene rule | PMID
2'-Deoxycytidine 5'-monophosphate phosphohydrolase | H2O (cpd00001_c0_c) + dCMP -> Deoxycytidine + H+ (cpd00067_c0_c) + Phosphate (cpd00009_c0_c) | cytoplasm | 3.1.3.-, 3.1.3.5 | 0000000.0.peg.199 | -
Deoxycytidine aminohydrolase | Deoxycytidine + H+ (cpd00067_c0_c) + H2O (cpd00001_c0_c) -> NH3 (cpd00013_c0_c) + Deoxyuridine | cytoplasm | 3.5.4.14, 3.5.4.5 | 0000000.0.peg.1419 | -
UTP:ammonia ligase(ADP-forming) | NH3 (cpd00013_c0_c) + UTP + ATP -> 2 H+ (cpd00067_c0_c) + CTP + ADP (cpd00008_c0_c) + Phosphate (cpd00009_c0_c) | cytoplasm | 6.3.4.2 | 0000000.0.peg.1035 | -
ATP:nucleoside-diphosphate phosphatransferase | dCDP + ATP -> ADP (cpd00008_c0_c) + dCTP | cytoplasm | 2.7.4.6 | 0000000.0.peg.295 | -
Cytidine-5'-monophosphate phosphohydrolase | CMP + H2O (cpd00001_c0_c) -> H+ (cpd00067_c0_c) + Cytidine + Phosphate (cpd00009_c0_c) | cytoplasm | 3.1.3.5, 3.1.3.91 | 0000000.0.peg.199 | -
UTP:ammonia ligase(ADP-forming) | UTP + L-Glutamine + H2O (cpd00001_c0_c) + ATP -> 2 H+ (cpd00067_c0_c) + CTP + ADP (cpd00008_c0_c) + L-Glutamate (cpd00023_c0_c) + Phosphate (cpd00009_c0_c) | cytoplasm | 6.3.4.2 | 0000000.0.peg.1035 | -
ATP:CMP phosphotransferase | CMP + ATP -> ADP (cpd00008_c0_c) + CDP | cytoplasm | 2.7.4.14, 2.7.4.25 | 0000000.0.peg.570 | -
ATP:nucleoside-diphosphate phosphatransferase | CDP + ATP -> CTP + ADP (cpd00008_c0_c) | cytoplasm | 2.7.4.6 | 0000000.0.peg.295 | -